Richards2016 - Genome-scale metabolic reconstruction of Methanococcus maripaludis (iMR539) (BioModels BIOMD0000001099): genome-scale metabolic model of Methanococcus maripaludis
Richards2016 - Genome-scale metabolic reconstruction of Methanococcus maripaludis (iMR539)
This model is described in the article:
Exploring Hydrogenotrophic Methanogenesis: a Genome Scale Metabolic Reconstruction of Methanococcus maripaludis.
Richards MA, Lie TJ, Zhang J, Ragsdale SW, Leigh JA, Price ND.
J. Bacteriol. 2016 Dec; 198(24): 3379-3390
Hydrogenotrophic methanogenesis occurs in multiple environments, ranging from the intestinal tracts of animals to anaerobic sediments and hot springs. Energy conservation in hydrogenotrophic methanogens was long a mystery; only within the last decade was it reported that net energy conservation for growth depends on electron bifurcation. In this work, we focus on Methanococcus maripaludis, a well-studied hydrogenotrophic marine methanogen. To better understand hydrogenotrophic methanogenesis and compare it with methylotrophic methanogenesis that utilizes oxidative phosphorylation rather than electron bifurcation, we have built iMR539, a genome scale metabolic reconstruction that accounts for 539 of the 1,722 protein-coding genes of M. maripaludis strain S2. Our reconstructed metabolic network uses recent literature to not only represent the central electron bifurcation reaction but also incorporate vital biosynthesis and assimilation pathways, including unique cofactor and coenzyme syntheses. We show that our model accurately predicts experimental growth and gene knockout data, with 93% accuracy and a Matthews correlation coefficient of 0.78. Furthermore, we use our metabolic network reconstruction to probe the implications of electron bifurcation by showing its essentiality, as well as investigating the infeasibility of aceticlastic methanogenesis in the network. Additionally, we demonstrate a method of applying thermodynamic constraints to a metabolic model to quickly estim

The model has 688 reactions, 710 metabolites and 539 genes. Metabolites by compartment: cytosol 657, extracellular 53.

Subsystems (reactions, genes):
- Exchange: 57, 0
- Transport: 45, 71
- Reactions with no subsystem: 35, 27
- Glycerolipid and Glycerophospholipid Metabolism (Bacteria): 30, 5
- Coenzyme B12 Biosynthesis: 28, 20
- Protein Degradation: 19, 2
- Purine Conversions: 19, 8
- Pyrimidine Conversions: 18, 9
- Coenzyme B Biosynthesis: 17, 4
- Archaeal Lipids: 16, 12
- Tetrahydromethanopterin Biosynthesis: 16, 7
- Biotin Biosynthesis: 15, 6
- Branched Chain Amino Acid Biosynthesis: 14, 10
- Coenzyme A Biosynthesis: 14, 9
- Amino Acid Biosynthesis: 14, 11
- Methanogenesis: 14, 100
- De Novo Purine Biosynthesis: 13, 13
- Fatty Acid Biosynthesis: 13, 1
- Archaellin Synthesis: 13, 14
- Glycolysis and Gluconeogenesis: 12, 12
- Histidine Biosynthesis: 11, 13
- Methionine Biosynthesis: 10, 7
- Chorismate Synthesis: 10, 8
- Heme and Siroheme Biosynthesis: 10, 11
- Teichoic and Lipoteichoic Acids Biosynthesis: 10, 1
- Unsaturated Fatty Acid Biosynthesis: 10, 1
- Arginine Biosynthesis: 9, 8
- NAD/NADP Cofactor Biosynthesis: 9, 6
- Tryptophan Synthesis: 9, 7
- Coenzyme F420 Biosynthesis: 9, 7
- Methylglyoxal Metabolism: 9, 3
- Folate Biosynthesis: 8, 5
- Riboflavin, FMN, and FAD Metabolism: 8, 4
- Lysine Biosynthesis DAP Pathway: 8, 7
- Isoprenoid Biosynthesis: 8, 7
- Peptidoglycan Biosynthesis: 7, 4
- De Novo Pyrimidine Synthesis: 7, 11
- Menaquinone and Phylloquinone Biosynthesis: 7, 0
- Methanofuran Biosynthesis: 7, 6
- Pentose Phosphate Pathway: 6, 6
- Thiamin Biosynthesis: 6, 4
- Selenocysteine metabolism: 6, 4
- Coenzyme M Biosynthesis: 5, 5
- Coenzyme F430 Biosynthesis: 5, 0
- Ribonucleotide Reduction: 4, 1
- Threonine and Homoserine Biosynthesis: 4, 3
- Methionine Salvage: 4, 4
- TCA Cycle: 4, 9
- Glycine and Serine Utilization: 4, 5
- Arginine and Ornithine Degradation: 4, 2
- Polyprenyl Diphosphate Biosynthesis: 4, 1
- Serine Biosynthesis: 3, 5
- Polyamine Metabolism: 3, 2
- Glutamine/Glutamate/Aspartate/Asparagine Biosynthesis: 3, 5
- Acetoin, Butanediol Metabolism: 3, 3
- Protein Acetylation and Deacetylation in Bacteria: 3, 1
- Sialic Acid Metabolism: 3, 3
- Ubiquionine Biosynthesis: 3, 2
- Threonine Degradation: 3, 1
- N-Linked Glycosylation in Bacteria: 2, 1
- Phenylalanine and Tyrosine Branches from Chorismate: 2, 3
- Branched Chain Amino Acid Degradation Regulons: 2, 2
- tRNA Modification (Bacteria): 2, 3
- Pyruvate Metabolism II: Acetyl-CoA, Acetogenesis from Pyruvate: 2, 2
- Sucrose Metabolism: 2, 2
- cAMP Signaling in Bacteria: 2, 3
- dTDP-Rhamnose Synthesis: 2, 2
- Glycine Biosynthesis: 2, 1
- KDO2-Lipid A Biosynthesis: 2, 2
- Glutathione Biosynthesis: 2, 2
- Glycolysis: 2, 1
- Glycolate, Glyoxylate Interconversions: 2, 0
- Purine conversions: 2, 1
- Protocatechuate branch of beta-ketoadipate pathway: 1, 2
- Glyoxylate Bypass: 1, 1
- Lysine Degradation: 1, 1
- Selenocysteine Metabolism: 1, 1
- Creatine and Creatinine Degradation: 1, 1
- Ribosome LSU (Bacteria): 1, 18
- Formaldehyde Assimilation: Ribulose Monophosphate Pathway: 1, 1
- DNA-Replication: 1, 7
- Alanine Biosynthesis: 1, 1
- Valine, Leucine, and Isoleucine Biosynthesis: 1, 1
- Pyridoxin(Vitamin B6) Biosynthesis: 1, 2
- rRNA Modification (Bacteria): 1, 1
- Glycine Reductase, Sarcosine Reductase, and Betaine Reductase: 1, 2
- Nitrogen Fixation: 1, 6
- Methionine Degradation: 1, 2
- Pyruvate Alanine Serine Interconversions: 1, 1
- Sphingolipid Biosynthesis: 1, 1
- Pyruvate:Ferredoxin Oxidoreductase: 1, 6
- Teichuronic Acid Biosynthesis: 1, 1
- tRNA Aminoacylation: 1, 1
- L-Fucose Utilization: 1, 1
- HMG CoA Synthesis: 1, 1
- Methionine Biosynthesis/Degradation: 1, 1
- Branched Chain Amino Acid Synthesis: 1, 2
- Theronine and Homoserine Biosynthesis: 1, 3
- Glycogen Metabolism: 1, 1
- Thioredoxin-disulfide Reductase: 1, 1
- Peptide Methionine Sufoxide Reductase: 1, 1
- Lysine Biosynthesis: 1, 1
- Mannose Metabolism: 1, 2
- Succinate Dehydrogenase: 1, 2
- Coenzyme B12 Synthesis: 1, 1
- HPr Catabolite Repression System: 1, 1
- Polyamine Metabnolism: 1, 1
- Non-Growth Associated Maintenance: 1, 0
- Hydroxyaromatic Decarboxylase Family: 1, 2
- Pyridoxin Biosynthesis: 1, 1
- Glutathione: Biosynthesis and gamma-Glutamyl Cycle: 1, 0
- Phenylalanine Synthesis: 1, 0
- CO2 Uptake, Carboxysome: 1, 2
- LOS Core Oligosaccharide Biosynthesis: 1, 3
- Inorganic Sulfur Assimilation: 1, 0
- Glutathione: Redox Cycle: 1, 1
- LOS core oligosaccharide biosynthesis: 1, 1
- Triacylglycerol Metabolism: 1, 1
- Pyruvate Metabolism I: Anaplerotic Reactions, PEP: 1, 2
- Formate Hydrogenase: 1, 1
- Sulfur Assimilation: 1, 1
- Serine-Glyoxylate Cycle: 1, 0

Biomass reaction GramNegativeBiomass auto biomass: 0.246697 L-Arginine [cytosol] + 0.00309647 CoA [cytosol] + 0.127801 L-Methionine [cytosol] + 168.416 H2O [cytosol] + 0.427934 L-Alanine [cytosol] + 0.211073 L-Threonine [cytosol] + 0.00309647 NADP [cytosol] + 0.00309647 Mg [cytosol] + 0.00309647 NAD [cytosol] + 0.00309647 Riboflavin [cytosol] + 168.416 ATP [cytosol] + 0.200831 L-Aspartate [cytosol] + 0.50987 Glycine [cytosol] + 0.285438 L-Lysine [cytosol] + 0.179456 L-Serine [cytosol] + 0.00309647 Siroheme [cytosol] + 0.00309647 Fe2+ [cytosol] + 0.0841036 CTP [cytosol] + 0.135407 GTP [cytosol] + 0.00309647 Putrescine [cytosol] + 0.00309647 Spermidine [cytosol] + 0.219088 L-Glutamate [cytosol] + 0.219088 L-Glutamine [cytosol] + 0.0214393 dATP [cytosol] + 0.0761465 L-Cysteine [cytosol] + 0.0214393 TTP [cytosol] + 0.375389 L-Leucine [cytosol] + 0.00309647 K+ [cytosol] + 0.00309647 S-Adenosyl-L-methionine [cytosol] + Protein biosynthesis [cytosol] + 0.0908319 UTP [cytosol] + 0.120677 L-Tyrosine [cytosol] + DNA replication [cytosol] + 0.00309647 Co2+ [cytosol] + 0.200831 L-Asparagine [cytosol] + 0.0030965 H4MPT [cytosol] + 0.0030965 CoM [cytosol] + 0.00309647 FAD [cytosol] + 0.0472019 L-Tryptophan [cytosol] + 0.0106076 dCTP [cytosol] + 0.00309647 Pyridoxal phosphate [cytosol] + 0.184355 L-Proline [cytosol] + 0.00309647 TPP [cytosol] + 0.0030965 HTP [cytosol] + 0.0030965 Methanofuran [cytosol] + RNA transcription [cytosol] + 0.0030965 Coenzyme F420 [cytosol] + 0.241799 L-Isoleucine [cytosol] + 0.154519 L-Phenylalanine [cytosol] + 0.0106076 dGTP [cytosol] + 0.0792636 L-Histidine [cytosol] + 0.00309647 Cl- [cytosol] + 0.352233 L-Valine [cytosol] + 0.00309647 fe3 [cytosol] + 0.00309647 GSH [cytosol] + 0.00309647 Ca2+ [cytosol] + 0.00309647 Calomide [cytosol] + 0.00309647 ACP [cytosol] + 0.0030965 Factor F430 [cytosol] + 0.0030965 Coenzyme_F420-3[c0] [cytosol] + 0.0030965 Molybdenum [cytosol] + 0.0030965 Archaellin[e0] [extracellular] + 0.0030965 Selenoprotein [cytosol] + 0.0030965 Saturated_CDP-archaeol[c0] [cytosol] + 0.0030965 Saturated_Archaetidylserine[c0] [cytosol] => 168.416 H+ [cytosol] + 168.416 Phosphate [cytosol] + 168.416 ADP [cytosol] + 0.484612 PPi [cytosol] + 0.00309647 Dimethylbenzimidazole [cytosol] + 0.00309647 apo-ACP [cytosol] + Biomass [cytosol] + 0.00309647 Cobinamide [cytosol]